# nicotinate dehydrogenase (cytochrome)
EC 1.17.2.1
Class: Oxidoreductases > Acting on CH or CH2 groups > With a cytochrome as acceptor
Systematic name: nicotinate:cytochrome 6-oxidoreductase (hydroxylating)
Also called: nicotinic acid hydroxylase; nicotinate hydroxylase

Reaction:
* nicotinate + a ferricytochrome + H2O = 6-hydroxynicotinate + a ferrocytochrome + 2 H+

Reactions in KEGG:
* Nicotinate + H2O + 2 Ferricytochrome <=> 6-Hydroxynicotinate + 2 Ferrocytochrome + 2 H+ (R09473)

Substrates:
* nicotinate; ferricytochrome; H2O

Products:
* 6-hydroxynicotinate; ferrocytochrome; H+

Pathways:
* Nicotinate and nicotinamide metabolism (map00760)
* Metabolic pathways (map01100)
* Microbial metabolism in diverse environments (map01120)

Comment:
* This two-component enzyme from Pseudomonas belongs to the family of xanthine dehydrogenases, but differs from most other members of this family. While most members contain an FAD cofactor, the large subunit of this enzyme contains three c-type cytochromes, enabling it to interact with the electron transfer chain, probably by delivering the electrons to a cytochrome oxidase. The small subunit contains a typical molybdopterin cytosine dinucleotide(MCD) cofactor and two [2Fe-2S] clusters [1].

Orthologs:
* nicotinate dehydrogenase subunit A (nicA, K18029)
* nicotinate dehydrogenase subunit B (nicB, K18030)

History:
* EC 1.17.2.1 created 2010

References:
* Jimenez JI et al. Deciphering the genetic determinants for aerobic nicotinic acid degradation: the nic cluster from Pseudomonas putida KT2440. Proc Natl Acad Sci U S A 105:11329-34 (2008) PMID:18678916
* Yang Y et al. Cloning, heterologous expression, and functional characterization of the nicotinate dehydrogenase gene from Pseudomonas putida KT2440. Biodegradation 20:541-9 (2009) PMID:19118407
